Pathway: pentose phosphate pathway
Organism: Symbiobacterium thermophilum (strain DSM 24528 / JCM 14929 / IAM 14863 / T)

Class: Carbohydrate degradation

Sub-pathway: D-glyceraldehyde 3-phosphate and beta-D-fructose 6-phosphate from D-ribose 5-phosphate and D-xylulose 5-phosphate (non-oxidative stage)
Step 2 of 3: Transaldolase, gene tal (STH66), UniProt Q67TE2, EC 2.2.1.2
  D-sedoheptulose 7-phosphate + D-glyceraldehyde 3-phosphate = D-erythrose 4-phosphate + beta-D-fructose 6-phosphate [RHEA:17053]
  Location: Cytoplasm
  Evidence for the pathway: by sequence model
